MNXR182393: SHIKIMATE-PQQ-RXN.c.metaexp.CPD-12830_CPD-6947

Reaction: demethylphylloquinol + 3-dehydroshikimate = demethylphylloquinone + shikimate
Mass and charge balanced.
Compounds:
- demethylphylloquinol (MNXM11334; chebi:87844), C30H46O2, charge 0, SMILES C/C(=C\CC1=CC(O)=C2C=CC=CC2=C1O)CCC[C@H](C)CCC[C@H](C)CCCC(C)C
- 3-dehydroshikimate (MNXM611; chebi:16630), C7H7O5, charge -1, SMILES O=C([O-])C1=CC(=O)[C@@H](O)[C@H](O)C1
- demethylphylloquinone (MNXM35431; chebi:31087), C30H44O2, charge 0, SMILES C/C(=C\CC1=CC(=O)C2=C(C=CC=C2)C1=O)CCC[C@H](C)CCC[C@H](C)CCCC(C)C
- shikimate (MNXM602; chebi:36208), C7H9O5, charge -1, SMILES O=C([O-])C1=C[C@@H](O)[C@@H](O)[C@H](O)C1
EC numbers: 1.1.5.8 (quinate/shikimate dehydrogenase (quinone))

The same reaction in each source database:
- ModelSEED rxn37550 (SHIKIMATE-PQQ-RXN.c.metaexp.CPD-12830_CPD-6947): Shikimate + Demethylphylloquinone = 3-Dehydroshikimate + 3-phytyl-1,4-naphtoquinol
- ModelSEED rxn37557 (SHIKIMATE-PQQ-RXN.e.metaexp.CPD-12830_CPD-6947): Shikimate + Demethylphylloquinone = 3-Dehydroshikimate + 3-phytyl-1,4-naphtoquinol
